# Zur regulon

Organism: Nitrosomonas europaea ATCC 19718
Source: RegPrecise 3
Regulator type: Transcription factor
Regulation mode: repressor
Size: 1 genes in 1 operons
Method: comparative genomics reconstruction; positions are relative to the first gene's start codon

Regulated operons:
Operon omr2
  Sites: TAATTGCAACATAGTTGCGTTTT at -233 (score 6.6); TAATTGCAACAATGTTGCGGCTA at -193 (score 6.4)
  omr2 (NE1721): Predicted zinc-related TonB-dependent outer membrane transporter

Biological process: Zinc homeostasis
Effector: Zinc ion, (Zn2+)
Regulator family: FUR
Regulator locus tag: NE1722
Regulog: Zur - Various betaproteobacteria
